Possible Homo sapiens genes, matched automatically to the figure's text: TRAF2, BID, BAD, BAX, XIAP
Possible Mus musculus genes, matched automatically to the figure's text: Traf2, Bid, Bad, Bax, Xiap, Rip, Fasl

Caption: Targeting the ASK1/MKK4/JNK pathway upstream of mitochondrial prodeath signaling. Oxidative stress caused by cerebral ischemia results in activation of mitochondrial death signaling. Initially activated by oxidative stress, ASK1 signals JNK activation via MKK4. Activated JNK triggers prodeath Bcl-2 proteins to disrupt the mitochondrial membrane. Subsequent release of downstream mitochondrial death effectors ensues, causing DNA damage and ultimate neuronal death. Alternative stresses that act at later times after ischemia, such as ER stress and inflammation, can also activate ASK1/MKK4/JNK signaling. In addition to the direct signaling consequences, JNK activation results in a genomic response, altering the expression of key regulators of neuronal death. Inset: Oxidative stress simultaneously causes DNA damage and ASK1 activation. DNA damage activates PARP1, leading to NAD depletion and increased ROS. ASK1 results in mitochondrial damage and increased ROS. The increase in ROS causes further oxidative stress and propagation of the cycle. Cross-talk also occurs as PARP1 activation can activate ASK1, and JNK activation can also activate PARP at later times after ischemia. Progressive ROS accumulation causes increased JNK activation and damage to multiple mitochondria, ensuring neuronal demise. AIF indicates apoptosis-inducing factor; Apaf-1, apoptosis-activating factor-1; ASK1, apoptosis signal-regulating kinase 1; cyt c, cytochrome c; ER, endoplasmic reticulum; FasL, Fas ligand; IRE1, inositol requirement 1; JNK, c-Jun–terminal kinase; NAD, nicotinamide adenine dinucleotide; PARP, poly (ADP-ribose) polymerase; RIP1, receptor interacting protein 1; ROS, reactive oxygen species; TRAF2, TNF receptor-associated factor 2; TNFR, tumor necrosis factor receptor; XIAP, X-linked inhibitor of apoptosis.
Paper: Mitochondrial Targets for Stroke Focusing Basic Science Research Toward Development of Clinically Translatable Therapeutics. Peter S. Vosler, et al. Stroke. ;40(9):3149-3155. PMC2733936, F1
Pathway figure: Targeting the ASK1/MKK4/JNK pathway upstream of mitochondrial prodeath signaling
